Candidate Homo sapiens genes, from OCR of the figure and alias matching: MTG1, ERVW-4, RAN, DGCR8, TARBP2, TARBP2P1, NCOA6, RBBP6, PRKRA, ZNF415, DICER1, SCPEP1

Caption: The linear synthetic pathway of micro-RNA biogenesis.
Paper: Current understanding on micro RNAs and its regulation in response to Mycobacterial infections. Pravin Kumar Singh, et al. J Biomed Sci. 2013;20(1):14-14. PMC3599176, F1
Pathway figure: The linear synthetic pathway of micro-RNA biogenesis
